One subsystem of OptFlux repository model AraGEM, a genome-scale metabolic model of Arabidopsis thaliana: 44 reactions and 71 genes.

reaction | equation | compartment | EC | gene rule | PMID
malate oxidoreductase, putative | (S)-Malate_c + NAD+ => Pyruvate_c + CO2_c + NADH | cytosol | 1.1.1.38, 4.1.1.3 | - | -
phosphoenolpyruvate carboxylase, putative / PEP carboxylase, putative (PPC1) | Orthophosphate_c + Oxaloacetate_c <=> H2O_c + Phosphoenolpyruvate_c + CO2_c | cytosol | 4.1.1.31 | PPC1 or PPC4 or PPC2 or PPC3 | -
fructose-1,6-bisphosphatase, putative / D-fructose-1,6-bisphosphate 1-phosphohydrolase, putative / FBPase, putative | D-Fructose 1,6-bisphosphate + H2O_c => D-Fructose 6-phosphate + Orthophosphate_c | cytosol | 3.1.3.11 | FBP or HCEF1 | -
glyceraldehyde 3-phosphate dehydrogenase, chloroplast, putative / NADP-dependent glyceraldehydephosphate dehydrogenase, putative | (2R)-2-Hydroxy-3-(phosphonooxy)-propanal_c + Orthophosphate_c + NAD+ <=> 3-Phospho-D-glyceroyl phosphate + NADH + H+_c | cytosol | 1.2.1.12, 1.2.1.13, 1.2.1.59 | GAPA-2 or GAPC2 or GAPCP-2 or GAPB or GAPCP-1 or GAPC1 or GAPA | -
phosphoglycerate kinase, putative | ATP_c + 3-Phospho-D-glycerate_c <=> ADP_c + 3-Phospho-D-glyceroyl phosphate | cytosol | 2.7.2.3 | AT1G56190 or PGK or PGK1 | -
pyruvate kinase, putative | ADP_c + Phosphoenolpyruvate_c => ATP_c + Pyruvate_c | cytosol | 2.7.1.40 | PKp3 or AT3G04050 or AT3G25960 or AT3G49160 or AT3G52990 or AT3G55650 or AT3G55810 or AT4G26390 or AT5G08570 or PKP-BETA1 or AT5G56350 or AT5G63680 | -
phosphoenolpyruvate carboxykinase [ATP], putative / PEP carboxykinase, putative / PEPCK, putative | ATP_c + Oxaloacetate_c => ADP_c + Phosphoenolpyruvate_c + CO2_c | cytosol | 4.1.1.49 | PCK1 or PCK2 | -
pyruvate kinase, putative | NDP + Phosphoenolpyruvate_c => Nucleoside triphosphate + Pyruvate_c | cytosol | 2.7.1.40 | PKp3 or AT3G04050 or AT3G25960 or AT3G49160 or AT3G52990 or AT3G55650 or AT3G55810 or AT4G26390 or AT5G08570 or PKP-BETA1 or AT5G56350 or AT5G63680 | -
alanine aminotransferase, putative | L-Alanine_c + 2-Oxoglutarate_c <=> Pyruvate_c + L-Glutamate_c | cytosol | 2.6.1.2 | AOAT2 | -
aspartate aminotransferase, cytoplasmic isozyme 2 / transaminase A (ASP4) | L-Aspartate_c + 2-Oxoglutarate_c <=> Oxaloacetate_c + L-Glutamate_c | cytosol | 2.6.1.1 | ASP4 or ASP1 or ASP5 or ASP3 or ASP2 | -
malate dehydrogenase, cytosolic, putative | (S)-Malate_c + NAD+ <=> Oxaloacetate_c + NADH + H+_c | cytosol | 1.1.1.37 | c-NAD-MDH1 or mMDH1 or PMDH1 or mMDH2 or MDH or PMDH2 or c-NAD-MDH2 or c-NAD-MDH3 or AT5G58330 | -
phosphoribulokinase (PRK) / phosphopentokinase | ATP_c + D-Ribulose 5-phosphate => ADP_c + D-Ribulose 1,5-bisphosphate | cytosol | 2.7.1.19 | PRK | -
sedoheptulose-1,7-bisphosphatase, chloroplast / sedoheptulose-bisphosphatase | Sedoheptulose 1,7-bisphosphate + H2O_c => Sedoheptulose 7-phosphate + Orthophosphate_c | cytosol | 3.1.3.11 | FBP or HCEF1 | -
malate oxidoreductase, putative | (S)-Malate_p + NADP+ => Pyruvate_p + CO2_p + NADPH | plastid | 1.1.1.38, 1.1.1.39, 4.1.1.3 | NAD-ME2 | -
ribulose bisphosphate carboxylase small chain 1A / RuBisCO small subunit 1A (RBCS-1A) (ATS1A) | D-Ribulose 1,5-bisphosphate + CO2_p + H2O_p => 2 3-Phospho-D-glycerate_p | plastid | 4.1.1.39 | rbcL or RBCS1A or RBCS3B or RBCS2B or RBCS1B | -
phosphoglycerate kinase, putative | ATP_p + 3-Phospho-D-glycerate_p <=> ADP_p + 3-Phospho-D-glyceroyl phosphate | plastid | 2.7.2.3 | AT1G56190 or PGK or PGK1 | -
glyceraldehyde 3-phosphate dehydrogenase A, chloroplast (GAPA) / NADP-dependent glyceraldehydephosphate dehydrogenase subunit A | (2R)-2-Hydroxy-3-(phosphonooxy)-propanal_p + Orthophosphate_p + NAD+ <=> 3-Phospho-D-glyceroyl phosphate + NADH + H+_p | plastid | 1.2.1.12, 1.2.1.59 | GAPA-2 or GAPC2 or GAPCP-2 or GAPB or GAPCP-1 or GAPC1 | -
glyceraldehyde 3-phosphate dehydrogenase, chloroplast, putative / NADP-dependent glyceraldehydephosphate dehydrogenase, putative | (2R)-2-Hydroxy-3-(phosphonooxy)-propanal_p + Orthophosphate_p + NADP+ <=> 3-Phospho-D-glyceroyl phosphate + NADPH + H+_p | plastid | 1.2.1.59 | - | -
malate dehydrogenase [NAD], chloroplast (MDH) | (S)-Malate_p + NAD+ <=> Oxaloacetate_p + NADH + H+_p | plastid | 1.1.1.37 | c-NAD-MDH1 or mMDH1 or PMDH1 or mMDH2 or MDH or PMDH2 or c-NAD-MDH2 or c-NAD-MDH3 or AT5G58330 | -
malate dehydrogenase [NADP], chloroplast, putative | (S)-Malate_p + NADP+ <=> Oxaloacetate_p + NADPH + H+_p | plastid | 1.1.1.82 | - | -
aspartate aminotransferase, chloroplast (transaminase A/Asp3) | L-Aspartate + 2-Oxoglutarate_p <=> Oxaloacetate_p + L-Glutamate_p | plastid | 2.6.1.1 | ASP4 or ASP1 or ASP5 or ASP3 or ASP2 | -
alanine aminotransferase, putative | L-Alanine + 2-Oxoglutarate_p <=> Pyruvate_p + L-Glutamate_p | plastid | 2.6.1.2 | AOAT2 | -
pyruvate phosphate dikinase family protein | ATP_p + Pyruvate_p + Orthophosphate_p => AMP + Phosphoenolpyruvate_p + Pyrophosphate_p | plastid | 2.7.9.1 | PPDK | -
pyruvate kinase, putative | ADP_p + Phosphoenolpyruvate_p => ATP_p + Pyruvate_p | plastid | 2.7.1.40 | PKp3 or AT3G04050 or AT3G25960 or AT3G49160 or AT3G52990 or AT3G55650 or AT3G55810 or AT4G26390 or AT5G08570 or PKP-BETA1 or AT5G56350 or AT5G63680 | -
phosphoribulokinase (PRK) / phosphopentokinase | ATP_p + D-Ribulose 5-phosphate => ADP_p + D-Ribulose 1,5-bisphosphate | plastid | 2.7.1.19 | PRK | -
malate dehydrogenase [NAD], mitochondrial | (S)-Malate_m + NAD+ <=> Oxaloacetate_m + NADH + H+_m | mitochondrion | 1.1.1.37 | c-NAD-MDH1 or mMDH1 or PMDH1 or mMDH2 or MDH or PMDH2 or c-NAD-MDH2 or c-NAD-MDH3 or AT5G58330 | -
malate dehydrogenase [NADP], chloroplast, putative | (S)-Malate_m + NADP+ <=> Oxaloacetate_m + NADPH + H+_m | mitochondrion | 1.1.1.82 | - | - Closed in the default model.
aspartate aminotransferase, mitochondrial / transaminase A (ASP1) | L-Aspartate_m + 2-Oxoglutarate_m <=> Oxaloacetate_m + L-Glutamate_m | mitochondrion | 2.6.1.1 | ASP4 or ASP1 or ASP5 or ASP3 or ASP2 | -
malate dehydrogenase, glyoxysomal, putative | (S)-Malate_x + NAD+_x <=> Oxaloacetate_x + NADH_x + H+_x | peroxisome | 1.1.1.37 | c-NAD-MDH1 or mMDH1 or PMDH1 or mMDH2 or MDH or PMDH2 or c-NAD-MDH2 or c-NAD-MDH3 or AT5G58330 | -
fructose-bisphosphate aldolase, putative | beta-D-Fructose 1,6-bisphosphate <=> Glycerone phosphate_c + (2R)-2-Hydroxy-3-(phosphonooxy)-propanal_c | cytosol | 4.1.2.13 | PDE345 or FBA1 or FBA6 or FBA8 or FBA7 or FBA5 or FBA2 or FBA4 | -
triosephosphate isomerase, chloroplast, putative | (2R)-2-Hydroxy-3-(phosphonooxy)-propanal_c <=> Glycerone phosphate_c | cytosol | 5.3.1.1 | TIM or TPI | -
fructose-bisphosphate aldolase, putative | Glycerone phosphate_c + D-Erythrose 4-phosphate => Sedoheptulose 1,7-bisphosphate | cytosol | 4.1.2.13 | PDE345 or FBA1 or FBA6 or FBA8 or FBA7 or FBA5 or FBA2 or FBA4 | -
transketolase, putative | D-Sedoheptulose 7-phosphate + (2R)-2-Hydroxy-3-(phosphonooxy)-propanal_c <=> D-Ribose 5-phosphate + D-Xylulose 5-phosphate | cytosol | 2.2.1.1 | AT2G45290 or AT3G60750 | -
ribose 5-phosphate isomerase-related | D-Ribose 5-phosphate <=> D-Ribulose 5-phosphate | cytosol | 5.3.1.6 | RSW10 or RPI2 or EMB3119 | -
ribulose-phosphate 3-epimerase, cytosolic, putative / pentose-5-phosphate 3-epimerase, putative | D-Ribulose 5-phosphate <=> D-Xylulose 5-phosphate | cytosol | 5.1.3.1 | AT1G63290 or AT3G01850 or RPE | -
fructose-bisphosphate aldolase, putative | beta-D-Fructose 1,6-bisphosphate <=> Glycerone phosphate_p + (2R)-2-Hydroxy-3-(phosphonooxy)-propanal_p | plastid | 4.1.2.13 | PDE345 or FBA1 or FBA6 or FBA8 or FBA7 or FBA5 or FBA2 or FBA4 | -
triosephosphate isomerase, chloroplast, putative | (2R)-2-Hydroxy-3-(phosphonooxy)-propanal_p <=> Glycerone phosphate_p | plastid | 5.3.1.1 | TIM or TPI | -
fructose-bisphosphate aldolase, putative | Glycerone phosphate_p + D-Erythrose 4-phosphate => Sedoheptulose 1,7-bisphosphate | plastid | 4.1.2.13 | PDE345 or FBA1 or FBA6 or FBA8 or FBA7 or FBA5 or FBA2 or FBA4 | -
sedoheptulose-1,7-bisphosphatase, chloroplast / sedoheptulose-bisphosphatase | Sedoheptulose 1,7-bisphosphate + H2O_p => Sedoheptulose 7-phosphate + Orthophosphate_p | plastid | 3.1.3.11 | FBP or HCEF1 | -
fructose-bisphosphate aldolase, putative | Glycerone phosphate_p + (2R)-2-Hydroxy-3-(phosphonooxy)-propanal_p => D-Fructose 1,6-bisphosphate | plastid | 4.1.2.13 | PDE345 or FBA1 or FBA6 or FBA8 or FBA7 or FBA5 or FBA2 or FBA4 | -
fructose-1,6-bisphosphatase, putative / D-fructose-1,6-bisphosphate 1-phosphohydrolase, putative / FBPase, putative | D-Fructose 1,6-bisphosphate + H2O_p => D-Fructose 6-phosphate + Orthophosphate_p | plastid | 3.1.3.11 | FBP or HCEF1 | -
transketolase, putative | D-Sedoheptulose 7-phosphate + (2R)-2-Hydroxy-3-(phosphonooxy)-propanal_p <=> D-Ribose 5-phosphate + D-Xylulose 5-phosphate | plastid | 2.2.1.1 | AT2G45290 or AT3G60750 | -
ribose 5-phosphate isomerase-related | D-Ribose 5-phosphate <=> D-Ribulose 5-phosphate | plastid | 5.3.1.6 | RSW10 or RPI2 or EMB3119 | -
ribulose-phosphate 3-epimerase, cytosolic, putative / pentose-5-phosphate 3-epimerase, putative | D-Ribulose 5-phosphate <=> D-Xylulose 5-phosphate | plastid | 5.1.3.1 | AT1G63290 or AT3G01850 or RPE | -

Genes: rbcL, RBCS1A, RBCS3B, RBCS2B, RBCS1B, PKp3, AT3G04050, AT3G25960, AT3G49160, AT3G52990, AT3G55650, AT3G55810, AT4G26390, AT5G08570, PKP-BETA1, AT5G56350, AT5G63680, PPDK, NAD-ME2, AOAT2, PCK1, PCK2, c-NAD-MDH1, mMDH1, PMDH1, mMDH2, MDH, PMDH2, c-NAD-MDH2, c-NAD-MDH3, AT5G58330, PPC1, PPC4, PPC2, PPC3, ASP4, ASP1, ASP5, ASP3, ASP2, FBP, HCEF1, TIM, TPI, RSW10, RPI2, EMB3119, GAPA-2, GAPC2, GAPCP-2, GAPB, GAPCP-1, GAPC1, GAPA, PDE345, FBA1, FBA6, FBA8, FBA7, FBA5, FBA2, FBA4, AT1G56190, PGK, PGK1, PRK, AT1G63290, AT3G01850, RPE, AT2G45290, AT3G60750

Subsystem: Carbon fixation